SLC7A6 (Homo sapiens): relations recorded in PathBank
These relations were computed from reaction records, so a cited paper may support only one of the underlying steps.

SLC7A6 catalyses a step that follows the step catalysed by ATP1B4 [PMID 8833915, 9159180, 10456317, 11546643, 14770309, 14770310 and 1 more]; SLC28A1; SLC28A2; SLC28A3; SLC29A1.
SLC7A6 catalyses a step that precedes the step catalysed by SLC28A2; SLC28A3; SLC29A1.